MNXR202145: reaction in the MetaNetX namespace

Reaction: (6S)-6-amino-3,3-dimethyl-2-oxoheptanedioate (MNXM1378088) = (2S)-5,5-dimethyl-2,3,4,5-tetrahydropyridine-2,6-dicarboxylate (MNXM1378563) + H(+) (MNXM1) + H2O (WATER)
Mass and charge balanced.
Compounds:
- (6S)-6-amino-3,3-dimethyl-2-oxoheptanedioate (MNXM1378088; chebi:193109), C9H14NO5, charge -1, SMILES CC(C)(CC[C@H]([NH3+])C(=O)[O-])C(=O)C(=O)[O-]
- (2S)-5,5-dimethyl-2,3,4,5-tetrahydropyridine-2,6-dicarboxylate (MNXM1378563; chebi:194020), C9H11NO4, charge -2, SMILES CC1(C)CC[C@@H](C(=O)[O-])N=C1C(=O)[O-]
- H(+) (MNXM1; mnx:PROTON), H, charge 1, SMILES [H+]
- H2O (WATER; mnx:WATER), H2O, charge 0, SMILES [H]O[H]

The same reaction in each source database:
- Rhea 74667: (6S)-6-amino-3,3-dimethyl-2-oxoheptanedioate = (2S)-5,5-dimethyl-2,3,4,5-tetrahydropyridine-2,6-dicarboxylate + H2O + H(+)
